ALK (serine/threonine kinase receptors)
Organism: Homo sapiens
Source: HPMR, subsubclass

Members (7):
- ACVR1B, ACVR1C, ACVRL1, BAMBI, BMPR1A, BMPR1B, TGFBR1